sufu (ZFIN:ZDB-GENE-030131-6223)
Organism: Danio rerio
Type: Gene Ontology causal activity model

Annotated activities:
- sufu acts causally upstream of or within smoothened signaling pathway [PMID 23166330]
- sufu acts causally upstream of or within negative regulation of smoothened signaling pathway [PMID 15647323]
- sufu acts causally upstream of or within hemopoiesis [PMID 21571218]
- sufu acts causally upstream of or within fin development [PMID 9007245]
- sufu acts causally upstream of or within lens development in camera-type eye [PMID 17397257]
- sufu has protein binding [PMID 15647323]
- sufu has zinc ion binding [PMID 28894158]
Other statements:
- sufu (part of Hedgehog signaling complex) [PMID 15647323]